Reaction: ethanol + H(+) + N-acetyl-L-phenylalanine = N-Acetyl-L-phenylalanine ethyl ester + H2O
Mass and charge balanced.
Compounds:
- ethanol (MNXM1108092; chebi:16236), C2H6O, charge 0, SMILES CCO
- H(+) (MNXM1; mnx:PROTON), H, charge 1, SMILES [H+]
- N-acetyl-L-phenylalanine (MNXM4052; chebi:57702), C11H12NO3, charge -1, SMILES CC(=O)N[C@@H](CC1=CC=CC=C1)C(=O)[O-]
- N-Acetyl-L-phenylalanine ethyl ester (MNXM168472; sabiorkM:27730), C13H17NO3, charge 0, SMILES CCOC(=O)[C@H](CC1=CC=CC=C1)N=C(C)O
- H2O (WATER; mnx:WATER), H2O, charge 0, SMILES [H]O[H]

The same reaction in each source database:
- SABIO-RK: H2O + N-Acetyl-L-phenylalanine ethyl ester = Ethanol + N-Acetyl-L-phenylalanine

Names: carboxylesterase; subtilisin
EC numbers: 3.1.1.1 (carboxylesterase); 3.4.21; 3.4.21.62 (subtilisin)
Source identifiers: SABIO-RK 12438
MetaNetX MNXR131328
